Reaction: (R)-carnitine [side 1] + O-linoleyl-L-carnitine [side 2] = (R)-carnitine [side 2] + O-linoleyl-L-carnitine [side 1]
Mass and charge balanced. Transport between compartments.

The same reaction in each source database:
- BiGG: L-Carnitine [cytosol] + Linoleyl carnitine [mitochondrion] = L-Carnitine [mitochondrion] + Linoleyl carnitine [cytosol]
- BiGG: Linoleyl carnitine [cytosol] + L-Carnitine [endoplasmic reticulum] = L-Carnitine [cytosol] + Linoleyl carnitine [endoplasmic reticulum]
- BiGG: L-Carnitine [peroxisome] + Linoleyl carnitine [cytosol] = L-Carnitine [cytosol] + Linoleyl carnitine [peroxisome]

Names: (9Z,12Z)-octadecadienoyl-l-carnitine:carnitine antiport (Cytosol to mitochondira); Facilitated diffusion

Source identifiers: BiGG CARN1829Z12Zt_m, BiGG r1002, BiGG r1003
MetaNetX MNXR105419
